Regulon: MalR regulon
Species: Shewanella piezotolerans WP3
Database: RegPrecise 3
Biological process: Maltodextrin utilization
Effector: Maltose
Regulator family: LacI
Regulator locus tag: swp_2690
Regulog: MalR - Shewanellaceae
Regulator type: Transcription factor
Regulation mode: repressor
Size: 10 genes in 5 operons
Method: comparative genomics reconstruction; positions are relative to the first gene's start codon

Regulated operons:
Operon malT-cga
  Site: caTGaATACGTATGtAtt at -469 (score 5.5)
  malT (swp_2681): Predicted maltose transporter MalT
  cga (swp_2682): Glucoamylase (EC 3.2.1.3)
Operon omp(Mal)-susA-amy2
  Sites: TCTGCATACGTATGTAAT at -336 (score 5.9); ATTGAATACGTATGCATA at -187 (score 6.1)
  omp(Mal) (swp_2671): Predicted maltose-specific TonB-dependent receptor
  susA (swp_2674): Neopullulanase (EC 3.2.1.135)
  amy2 (swp_2675): Alpha-amylase (EC 3.2.1.1)
Operon susB
  Site: TTTGAATACGTATGCAAG at -111 (score 6.1)
  susB (swp_2676): Alpha-glucosidase (EC 3.2.1.20)
Operon omp(Mal)2-pulA
  Site: TATGAATACGTATGCAGC at -143 (score 6)
  omp(Mal)2 (swp_3412): Predicted maltose-specific TonB-dependent receptor
  pulA (swp_3411): Alpha-1,6-glucosidases, pullulanase-type
Operon malZ-glcP
  Sites: TATGCATACGTATTCAAT at -303 (score 6.1); ATTACATACGTATGCAGA at -154 (score 5.9)
  malZ (swp_2670): Maltodextrin glucosidase (EC 3.2.1.20)
  glcP (swp_2669): Predicted glucose transporter in maltodextrin utilization gene cluster
